Mulberrin
Caenorhabditis elegans, Comparative Toxicogenomics Database, MeSH C000629744

Mulberrin results in increased expression of mRNA:
- cyp-13A11, cyp-14A3, cyp-35A1, cyp-35A5, cyp-35B1, cyp-35B2, daf-16, gst-10, hsp-16.2, pgp-12, pgp-3, sir-2.1, sod-3 (PMID 38291015)

Mulberrin results in decreased expression of mRNA:
- cyp-13A7, cyp-35B3, daf-2 (PMID 38291015)

Mulberrin results in increased localization of protein:
- daf-16 (PMID 38291015)

Effects on cell and tissue processes:
- AAK-2 protein promotes the reaction [Mulberrin results in increased determination of adult lifespan], in Body Regions (PMID 38291015)
- DAF-12 protein promotes the reaction [Mulberrin results in increased determination of adult lifespan], in Body Regions (PMID 38291015)
- DAF-16 protein promotes the reaction [Mulberrin results in increased determination of adult lifespan], in Body Regions (PMID 38291015)
- EAT-2 protein promotes the reaction [Mulberrin results in increased determination of adult lifespan], in Body Regions (PMID 38291015)
- FAT-2 protein promotes the reaction [Mulberrin results in increased determination of adult lifespan], in Body Regions (PMID 38291015)
- FAT-3 protein promotes the reaction [Mulberrin results in increased determination of adult lifespan], in Body Regions (PMID 38291015)
- HSF-1 protein promotes the reaction [Mulberrin results in increased determination of adult lifespan], in Body Regions (PMID 38291015)
- LET-363 protein promotes the reaction [Mulberrin results in increased determination of adult lifespan], in Body Regions (PMID 38291015)
- Mulberrin results in increased determination of adult lifespan, in Body Regions (PMID 38291015)
- NHR-8 protein promotes the reaction [Mulberrin results in increased determination of adult lifespan], in Body Regions (PMID 38291015)
- RAGA-1 protein promotes the reaction [Mulberrin results in increased determination of adult lifespan], in Body Regions (PMID 38291015)
- SIR-2.1 protein promotes the reaction [Mulberrin results in increased determination of adult lifespan], in Body Regions (PMID 38291015)
- SKN-1 protein promotes the reaction [Mulberrin results in increased determination of adult lifespan], in Body Regions (PMID 38291015)
- Mulberrin results in increased negative regulation of lipid catabolic process, in Body Regions (PMID 38291015)
- Mulberrin results in increased positive regulation of pharyngeal pumping, in Pharynx, Pharyngeal Muscles (PMID 38291015)
- Mulberrin results in increased positive regulation of superoxide dismutase activity, in Body Regions (PMID 38291015)
